References for The Cyclic Lipopeptide Surfactin (Surfactin) Family (TC 1.D.11)

Carrillo, C., J.A. Teruel, F.J. Aranda, and A. Ortiz. (2003). Molecular mechanism of membrane permeabilization by the peptide antibiotic surfactin. Biochim. Biophys. Acta 1611: 91-97.
Dagher, F., A. Nickzad, J. Zheng, M. Hoffmann, and E. Déziel. (2021). Characterization of the biocontrol activity of three bacterial isolates against the phytopathogen Erwinia amylovora. Microbiologyopen 10: e1202.
Li, Y., T. Wangjiang, Z. Sun, L. Shi, S. Chen, L. Chen, X. Guo, W. Wu, G. Xiong, and L. Wang. (2024). Inhibition mechanism of crude lipopeptide from Bacillus subtilis against Aeromonas veronii growth, biofilm formation, and spoilage of channel catfish flesh. Food Microbiol 120: 104489.
Maget-Dana, R. and F. Peypoux. (1994). Iturins, a special class of pore-forming lipopeptides: biological and physicochemical properties. Toxicology 87: 151-174.
Moyne, A.L., T.E. Cleveland, and S. Tuzun. (2004). Molecular characterization and analysis of the operon encoding the antifungal lipopeptide bacillomycin D. FEMS Microbiol. Lett. 234: 43-49.
Patel, H., C. Tscheka, K. Edwards, G. Karlsson, and H. Heerklotz. (2011). All-or-none membrane permeabilization by fengycin-type lipopeptides from Bacillus subtilis QST713. Biochim. Biophys. Acta. 1808: 2000-2008.
Thaniyavarn, J., N. Roongsawang, T. Kameyama, M. Haruki, T. Imanaka, M. Morikawa, and S. Kanaya. (2003). Production and characterization of biosurfactants from Bacillus licheniformis F2.2. Biosci. Biotechnol. Biochem. 67: 1239-1244.
Zhang, B., C. Dong, Q. Shang, Y. Han, and P. Li. (2013). New insights into membrane-active action in plasma membrane of fungal hyphae by the lipopeptide antibiotic bacillomycin L. Biochim. Biophys. Acta. 1828: 2230-2237.